Type: phenotype
Organism: Homo sapiens

Targets:
1. [this phenotype] up-regulates Apoptosis (phenotype) (indirect). PMID 11578751
2. [this phenotype] up-regulates the activity of DKK1 (indirect). PMID 15229249
3. [this phenotype] up-regulates calcium(2+) (small molecule) (indirect). PMID 15621017
4. [this phenotype] down-regulates AKT (protein family) (indirect). PMID 26721223
5. [this phenotype] down-regulates PI3K (complex) (indirect). PMID 26721223

Regulator: Amyloid_fibril_formation
Identifier: SIGNOR-PH59